MNXR99094: Fatty acyl ACP mitochondrial transport

Reaction: Cis-tetradec-7-enoyl-[acyl-carrier protein] (n-C14:1) (MNXM162426) [side 1] = Cis-tetradec-7-enoyl-[acyl-carrier protein] (n-C14:1) (MNXM162426) [side 2]
Mass and charge balanced. Transport between compartments.
Compounds:
- Cis-tetradec-7-enoyl-[acyl-carrier protein] (n-C14:1) (MNXM162426; biggM:tdeACP), C14H25OS*, charge 0, SMILES [*]SC(=O)CCCCCCC/C=C/CCCC

The same reaction in each source database:
- BiGG FA141ACPtm (Fatty acyl ACP mitochondrial transport): Cis-tetradec-7-enoyl-[acyl-carrier protein] (n-C14:1) [cytosol] = Cis-tetradec-7-enoyl-[acyl-carrier protein] (n-C14:1) [mitochondrion]
